DUMP biosynthesis in Hydrogenovibrio crunogenus (strain DSM 25203 / XCL-2) (Thiomicrospira crunogena)

Class: Pyrimidine metabolism

Sub-pathway: dUMP from dCTP (dUTP route)
Step 2 of 2: Deoxyuridine 5'-triphosphate nucleotidohydrolase, gene dut (Tcr_1906), UniProt Q31EC7, EC 3.6.1.23
  dUTP + H2O = dUMP + diphosphate + H(+) [RHEA:10248]
  Cofactors: Mg(2+)
  Evidence for the pathway: by sequence model
